PPP1R9B (protein phosphatase 1, regulatory (inhibitor) subunit 9B)
Signalling relations curated in SPIKE. Organism: Homo sapiens.

- Member of: PP1 (complex)
- Interacts with: DRD2 [PMID 17464283]; RIPK3 (Y2H) [PMID 14743216, 17145710]; CCKAR [PMID 17464283]; SLK [PMID 17474147]; CHRM3 [PMID 17464283]; PPP1CA (Y2H) [PMID 15231748]; CCKBR [PMID 17464283]; MPRIP [PMID 14743216]; GRB2 (Y2H) [PMID 17145710]; ADRA1B [PMID 17464283]